S-adenosyl-L-methionine biosynthesis in Delftia acidovorans (strain DSM 14801 / SPH-1)

Class: Amino-acid biosynthesis

Sub-pathway: S-adenosyl-L-methionine from L-methionine
Step 1 of 1: S-adenosylmethionine synthase, gene metK (Daci_5604), UniProt A9BXF7, EC 2.5.1.6
  L-methionine + ATP + H2O = S-adenosyl-L-methionine + phosphate + diphosphate [RHEA:21080]
  Cofactors: Mg(2+), K(+)
  Location: Cytoplasm
  Evidence for the pathway: by sequence model
